# abscisic-aldehyde:oxygen oxidoreductase
KEGG reaction R06957

[Equation]
Abscisic aldehyde + H2O + Oxygen <=> Abscisate + Hydrogen peroxide

[Compounds]
  H2O (C00001, H2O)
  Oxygen (C00007, O2)
  Hydrogen peroxide (C00027, H2O2)
  Abscisate (C06082, C15H20O4)
  Abscisic aldehyde (C13455, C15H20O3)

[Substrate-product pairs]
  Abscisate / Abscisic aldehyde (RC00218)
  Oxygen / Hydrogen peroxide (RC02755)

[Pathways]
  Carotenoid biosynthesis (map00906)
  Metabolic pathways (map01100)
  Biosynthesis of secondary metabolites (map01110)

[Modules]
  Abscisic acid biosynthesis, plants, 9'-cis-neoxanthin/9-cis-violaxanthin => abscisic acid (M00372)

[Enzymes]
  abscisic-aldehyde oxidase (EC 1.2.3.14)

[Orthologs]
  abscisic-aldehyde oxidase (AAO3, K09842): Arabidopsis AAO3

[Cross-references]
  RHEA: 20532
